Alterations of DNA damage response pathway: Biomarker and therapeutic strategy for cancer immunotherapy
Alterations of DNA damage response pathway: Biomarker and therapeutic strategy for cancer immunotherapy. Minlin Jiang, et al. Acta Pharm Sin B. 2021 Oct;11(10):2983-2994. PMC8546664, F2

Impacts of DDR alterations on immune system in cancers. (A) Correlations of DNA damage and repair with STING pathway in tumor microenvironment. The STING pathway can be activated by DNA damaging agents or DDR alterations. Cytosolic DNA sensor cGAS can activate innate immune responses by catalyzing cGAMP synthesis, which roles as a second messenger in the activation of STING pathway. The activation of STING pathway makes a conformation change of STING, which leads to an endoplasmic reticulum to perinuclear endosome shuttling. TBK1 can phosphorylate STING as well as IRF3, therefore, promoting the production of type I IFNs. Besides, expression of RAE1 can activate NK cells. A hypothesis regarding the mechanisms of STING in spontaneous anti-tumor immunity has been put forward: dying tumor cells are engulfed by DCs, while free tumor DNA is recognized by cGAS, leading to the secretion of IFN α/β to improve DCs' cross-presentation to enhance T cell activation. DNA damage in tumor cells can also cause the activation of natural-killer cells mediated by the expression of retinoic acid early transcript 1 (RAE1) through STING pathway. (B) DDR deficiencies improve tumor recognition through generating neoantigens. The neoantigen hypothesis is that a non-synonymous mutation leads to the change of an amino acid, which produces a new peptide. Therefore, cancer cells with DDR-deficiency can be recognized as the foreign by immune system. (C) DNA damage signaling and DDR deficiencies role as important regulators in upregulating PD-L1 expression. Abbreviations: ATP, adenosine-triphosphate; cGAMP, cyclic GMP–AMP; cGAS, cyclic GMP–AMP synthase; DDR, DNA damage response; DC, dendritic cell; ds DNA, double-stranded DNA; ER, endoplasmic reticulum; GTP, guanosine triohosphte; IRF3, interferon regulatory factor 3, IFN, interferon; NF-κB, nuclear factor kappa-B; NKG2D, natural killer group 2 member D; NK, natural killer; RAE1, retinoic acid early transcript 1; STING, stimulator of interferon genes; TBK1, TANK-binding kinase 1.

Possible Homo sapiens genes, matched automatically to the figure's text: CGAS, IRF3, ATM, ATR, IFNG
Possible Mus musculus genes, matched automatically to the figure's text: Cgas, Ds, Irf3, Ifna1, Atm, Atr, Ifng
